Cables2, Rps21 mouse PMID:33949947
Organism: Mus musculus
Type: Gene Ontology causal activity model

Activities in causal order:
1. activity of Cables2 [mutant phenotype: PMID 33949947]
   is causally upstream of or within in utero embryonic development [mutant phenotype: PMID 33949947]

2. activity of Cables2 [mutant phenotype: PMID 33949947]
   is causally upstream of or within step 3 (gene expression) [mutant phenotype: PMID 33949947]

3. gene expression
   input: Rps21 [PMID 33949947]
   occurs in: gastrula cell [PMID 33949947]

4. activity of Cables2 [mutant phenotype: PMID 33949947]
   is causally upstream of or within DNA damage response, signal transduction by p53 class mediator [mutant phenotype: PMID 33949947]

5. activity of Cables2 [mutant phenotype: PMID 33949947]
   is causally upstream of or within gastrulation [mutant phenotype: PMID 33949947]

6. activity of Rps21 [mutant phenotype: PMID 33949947]
   is causally upstream of or within in utero embryonic development [mutant phenotype: PMID 33949947]

Gene products: Cables2, Rps21